Receptors expressed by endothelial cells, such as PRRs, TAM, and major facilitator super family domain containing 2a (Mfsd2a), have the function of stabilizing the BBB
Immune response and blood–brain barrier dysfunction during viral neuroinvasion. Zhuangzhuang Chen, et al. Innate Immun. 2021 Feb;27(2):109-117. PMC7882805, F2

Receptors expressed by endothelial cells, such as PRRs, TAM, and major facilitator super family domain containing 2a (Mfsd2a), have the function of stabilizing the BBB. Endothelial cells express a variety of PRRs, and after recognizing PAMPs of viruses, they can activate the IFN signaling pathway and induce the production of type I IFN (IFN-1) and type III IFN in endothelial cells. The combination of IFN-1s and their receptor, IFNAR, can activate the JAK-STAT signaling cascade, and promote the expression of a series of antiviral gene IFN-stimulated genes. In addition, IFN-1 can activate Rac1 in endothelial cells to stabilize the integrity of the BBB.

Possible Homo sapiens genes, matched automatically to the figure's text: IFNA1, IFNA2, IFNA4, IFNA5, IFNA7, IFNA8, IFNA17, IFNA6, IFNA10, IFNA13, IFNA14, IFNA16, IFNA21, IFNAR1, IFNLR1
